Relations of Homo sapiens TCEAL2 in Comparative Toxicogenomics Database, through Pathway Commons
This database curates links between chemicals and genes. Its gene-to-gene pairs are inferred by rule, often only because both genes are linked to the same chemical, so the cited papers may not show a direct effect.

TCEAL2 has its expression controlled by NOG [PMID 27188386].
TCEAL2 is affected by 5-aza-2'-deoxycytidine [PMID 23300844]; Arsenic [PMID 25304211]; acrylamide [PMID 32763439]; aflatoxin B1 [PMID 20106945, 27153756]; all-trans-retinoic acid [PMID 21934132]; benzo[a]pyrene [PMID 27901495, 32234424]; cadmium atom [PMID 35301059]; cisplatin [PMID 23300844]; copper(II) sulfate [PMID 19549813]; dorsomorphin [PMID 27188386]; entinostat [PMID 27188386]; mercury dibromide [PMID 26272509, 27188386]; nickel atom [PMID 24768652, 25583101]; p-chloromercuribenzoic acid [PMID 26272509, 27188386]; phenylmercury acetate [PMID 26272509, 27188386]; sunitinib [PMID 31533062]; thimerosal [PMID 27188386]; titanium dioxide [PMID 34973136]; trichostatin A [PMID 24935251, 26705709]; triclosan [PMID 30510588]; valproic acid [PMID 23179753, 24935251, 25979313, 26272509, 27188386, 29154799].